Protein kinases

Organism: Bacillus subtilis 168
Source: SubtiWiki functional category

Genes and their functions:
- bceS (BSU_30390): resistance against toxic peptides
   product: two-component sensor kinase
   reaction: autophosphorylation, phosphorylation of bceR; ATP + protein L-histidine => ADP + protein N-phospho-L-histidine (according to UniProt)
   effectors: binding of bceB in the absence of bacitracin inhibits bceS autophosphorylation [PMID 25118291]
   modification: autophosphorylation on a His residue
   localization: cell membrane (according to Swiss-Prot)
- cheA (BSU_16430): chemotactic signal modulator
   product: two-component sensor kinase
   reaction: autophosphorylation, phosphorylation of cheY and cheB [PMID 11553614]; ATP + protein L-histidine => ADP + protein N-phospho-L-histidine (according to UniProt)
   effectors: phosphorylation of cheA is stimulated by interaction with the complex of deaminated mcpC-cheD [PMID 22931217]; the kinase activity of cheA is activated by chemoreceptors bound to cheD [PMID 23226535]
   modification: autophosphorylation on a His residue
   localization: membrane (according to UniProt); localizes to the cell poles [PMID 21098025]
- citS (BSU_07580): regulation of citrate uptake
   product: two-component sensor kinase
   reaction: autophosphorylation, phosphorylation of citT; ATP + protein L-histidine => ADP + protein N-phospho-L-histidine (according to UniProt)
   effectors: activity may be controlled by interaction with yflP [PMID 14499931]
   modification: autophosphorylation on a His residue
   localization: cell membrane (Heterogeneous) [PMID 16479537]
- comP (BSU_31690): regulation of genetic competence and quorum sensing
   product: two-component sensor kinase
   reaction: autophosphorylation; phosphorylation of comA when bound to comX; ATP + protein L-histidine => ADP + protein N-phospho-L-histidine (according to UniProt)
   effectors: comX (extracellular)
   modification: autophosphorylation on a His residue
   localization: cell membrane [PMID 18763711]
- cotH (BSU_36060): protection of cotU and cotC in the mother cell
   product: protein kinase
   reaction: autophosphorylation with ATP and subsequent phosphorylation of cotB and cotG on serine residues [PMID 32592201, 27185916]
   cofactors: Mn2+ [PMID 27185916]
   localization: inner spore coat
- cssS (BSU_33020): control of cellular responses to protein secretion stress
   product: two-component sensor kinase
   reaction: autophosphorylation, phosphorylation of cssR; ATP + protein L-histidine => ADP + protein N-phospho-L-histidine (according to UniProt)
   effectors: the extracellular loop domain is required for signal perception [PMID 22307758]
   modification: autophosphorylation on a His residue
   localization: cell membrane (according to Swiss-Prot); localized primarily at the division septum but also found in a punctate pattern with lower intensity throughout the cell cylinder [PMID 22307758]
- dctS (BSU_04450): regulation of the dctS-dctR-dctP operon
   product: two-component sensor kinase
   reaction: autophosphorylation, phosphorylation of dctR; ATP + protein L-histidine => ADP + protein N-phospho-L-histidine (according to UniProt)
   effectors: dctB and dctP act as co-sensors with dctS [PMID 24375102]
   modification: autophosphorylation on a His residue
   localization: cell membrane (according to Swiss-Prot)
- degS (BSU_35500): regulation of degradative enzyme and genetic competence
   product: two-component sensor kinase
   reaction: autophosphorylation, autodephosphorylation, phosphorylation of degU on Asp-56 [PMID 1901568]; ATP + protein L-histidine => ADP + protein N-phospho-L-histidine (according to UniProt)
   effectors: degQ (stimulation of autophosphorylation) [PMID 21965392]; inhibition of flagellar rotation stimulates kinase activity [PMID 23888912]
   modification: phosphorylation on Ser-76 [PMID 17218307], this stimulates phosphotransfer from His-189 to degU [PMID 21304896], the phosphorylyation is performed by prkD in vitro [PMID 21304896]; autophosphorylation on His-189
   localization: Cytoplasm (Homogeneous) [PMID 16479537]
- desK (BSU_19190): regulation of cold shock expression of des
   product: two-component sensor kinase
   reaction: autophosphorylation, phosphorylation of desR; ATP + desK L-histidine => ADP + desK-N-phospho-L-histidine (according to UniProt)
   cofactors: Mg2+ [PMID 36693130]
   effectors: unsaturated fatty acids are negative effectors of the system; acidic pH results in protonation of glutamate residues and breaking of intramolecular salt bridges, this results in helix destabilization, desR will not be activated [PMID 32823946]
   modification: autophosphorylation on a His residue
   localization: membrane (transmembrane segments)
- epsA (BSU_34370): biofilm formation
   localization: cell membrane (according to UniProt)
- epsB (BSU_34360): biofilm formation
   product: protein tyrosine kinase
   reaction: phosphorylation of epsE, to stimulate epsE activity and biofilm formation [PMID 25085422]; ATP + L-tyrosyl-[protein] => ADP + H+ + O-phospho-L-tyrosyl-[protein] (according to UniProt)
   modification: autophosphorylated on Tyr-225 and Tyr-227 [PMID 25085422]
- glnK (BSU_02440): regulation of the glsA-glnT operon
   product: two-component sensor kinase
   reaction: autophosphorylation, phosphorylation of glnL; ATP + protein L-histidine => ADP + protein N-phospho-L-histidine (according to UniProt)
   modification: autophosphorylation on a His residue
   localization: cell membrane (according to UniProt)
- hprK (BSU_35000): carbon catabolite repression,phosphorylation of HPr and crh proteins at Ser46
   product: HPr kinase/ phosphorylase
   reaction: HPr + ATP => HPr-S46-P + ADP + H+ (according to UniProt); HPr-S46-P + H+ + phosphate => HPr + diphosphate (according to UniProt)
- kinA (BSU_13990): initiation of sporulation
   product: two-component sensor kinase
   reaction: autophosphorylation, phosphorylation of spo0F; mainly active in the older, inner regions of a colony (with kinB) [PMID 21097618]; ATP + protein L-histidine => ADP + protein N-phospho-L-histidine (according to UniProt)
   effectors: interaction with pxpB or sda inhibits autophosphorylation of kinA [PMID 9334321, 15023339]; autophosphorylation is inhibited by sivA and bslA [PMID 23335417]; activated by interaction with NAD(+) that indicated poor respiratory activity of the cell [PMID 23599347], this has been falsified [PMID 28449380]
   modification: autophosphorylation on a His residue
   localization: cytoplasm
- kinB (BSU_31450): initiation of sporulation
   product: two-component sensor kinase
   reaction: autophosphorylation, phosphorylation of spo0F; mainly active in the older, inner regions of a colony (with kinA) [PMID 21097618]; senses potassium level in the medium during initiation of sliding [PMID 26152584]; senses changes in respiratory activity [PMID 23599347]; senses nutrient starvation in MM medium to initiate sporulation [PMID 29314743]; ATP + protein L-histidine => ADP + protein N-phospho-L-histidine (according to UniProt)
   effectors: activity is triggered at low respiratory activity, this depends on a functional interaction with the respiration apparatus [PMID 23599347]
   modification: autophosphorylation on a His residue
   localization: cell membrane (integral membrane protein) [PMID 23599347]
- kinC (BSU_14490): initiation of sporulation
   product: two-component sensor kinase
   reaction: autophosphorylation, phosphorylation and dephosphorylation of spo0F as part of the phosphorelay [PMID 35012345]; direct phosphorylation of spo0A [PMID 19114652]; mainly active in the younger, outer regions of a colony (with kinD) [PMID 21097618]; phosphorylates spo0A in response to the presence of surfactin [PMID 22882210], this has been refuted [PMID 25701730]; required for initiation of sliding together with kinB [PMID 26152584]
   effectors: activity is triggered by potassium leakage [PMID 19114652], this has been refuted [PMID 25701730]; activity is triggered by polyisoprenoid lipids formed by yisP [PMID 20713508]; activity is stimulated by the interaction with floT [PMID 26297017]
   modification: autophosphorylation on a His residue
   localization: cell membrane (Heterogeneous) [PMID 16479537]; co-localizes with floT in discrete foci in the membrane [PMID 20713508]; the localization of kinC in membrane microdomains depends on floA and floT [PMID 22882210], this has been refuted [PMID 25701730]
- kinD (BSU_13660): initiation of sporulation
   product: two-component sensor kinase
   reaction: autophosphorylation, phosphorylation of spo0F, regulates the onset of sporulation by inhibiting the activity of spo0A until matrix, or a component therein, is sensed PubMed; dual role as a phosphatase or a kinase, activity is linked to the presence of extracellular matrix in the biofilms [PMID 20689749]; mainly active in the younger, outer regions of a colony (with kinC) [PMID 21097618]; ATP + protein L-histidine => ADP + protein N-phospho-L-histidine (according to UniProt)
   effectors: activity is stimulated by direct or indirect interaction with med [PMID 21622736]; may respond to the presence of extracellular glycerol bioRxiv; L-malate seems to trigger KinD activity [PMID 22716461], but this effect may be indirect due to the excretion of pyruvate that directly binds the extracytoplasmic sensing domain of KinD [PMID 23436677]; kinase activity is triggered and phosphatase activity is decreased by increased osmotic pressure [PMID 22882172]; activity is triggered in the presence of glycerol + manganese [PMID 23564171]
   modification: autophosphorylation on a His residue
   localization: cell membrane (according to UniProt)
- kinE (BSU_13530): initiation of sporulation
   product: two-component sensor kinase
   reaction: autophosphorylation, phosphorylation of spo0F; ATP + protein L-histidine => ADP + protein N-phospho-L-histidine (according to UniProt)
   modification: autophosphorylation on a His residue
- liaS (BSU_33090): control of liaR activity in response to bacitracin
   product: two-component sensor kinase
   reaction: autophosphorylation, phosphorylation of liaR; dephosphorylation of liaR in the absence of the stress signal [PMID 23279150]; ATP + protein L-histidine => ADP + protein N-phospho-L-histidine (according to UniProt)
   effectors: LiaS kinase activity is inhibited by liaF, phosphatase acitivity is maintained by liaF in the absence of the stress signal [PMID 23279150]
   modification: autophosphorylation on a His residue
   localization: cell membrane (according to UniProt)
- lnrJ (BSU_08290): involved in resistance to linearmycin
   product: two-component sensor kinase
   reaction: autophosphorylation, phosphorylation of lnrK; ATP + protein L-histidine => ADP + protein N-phospho-L-histidine (according to UniProt)
   modification: autophosphorylation on a His residue
   localization: cell membrane (according to UniProt)
- lytS (BSU_28930): control of pyruvate utilization
   product: two-component sensor kinase
   reaction: ATP + L-histidine => ADP + N-phospho-L-histidine (according to UniProt)
   modification: autophosphorylation on a His residue
   localization: membrane (putative, due to presence of 5 membrane-spanning domains, according to Uniprot)
- malK (BSU_31520): regulation of malate uptake
   product: two-component sensor kinase
   reaction: autophosphorylation, phosphorylation of malR; ATP + protein L-histidine => ADP + protein N-phospho-L-histidine (according to UniProt)
   modification: autophosphorylation on a His residue
   localization: cell membrane (according to UniProt)
- mcsB (BSU_00850): control of ctsR activity
   product: protein arginine kinase
   reaction: phosphorylates and thereby targets non-functional ctsR for degradation by clpP/clpC [PMID 20852588]; phosphorylates and thereby targets mgsR for degradation by clpP/clpX [PMID 32477307]; forms a gated kinase chamber to mark aberrant bacterial proteins for degradation by clpC-clpP [PMID 34328418]; ATP + L-arginyl-[protein] => ADP + H+ + Nω-phospho-L-arginyl-[protein] (according to UniProt)
   modification: autophosphorylation on specific arginine residues [PMID 20852588, 21622759], dephosphorylation by ywlE [PMID 20852588, 21622759]; autophosphorylation stimulates mcsB activity as adaptor protein for clpC [PMID 21622759]
   localization: cytoplasm (according to UniProt)
- natK (BSU_02730): regulation of the natA-natB operon
   product: two-component sensor kinase
   reaction: autophosphorylation, phosphorylation of natR in response to sodium availability; ATP + protein L-histidine => ADP + protein N-phospho-L-histidine (according to UniProt)
   modification: autophosphorylation on a His residue
   localization: cell membrane (according to UniProt)
- phoR (BSU_29100): regulation of phosphate metabolism
   product: two-component sensor kinase
   reaction: autophosphorylation, phosphorylation of phoP; ATP + protein L-histidine => ADP + protein N-phospho-L-histidine (according to UniProt)
   effectors: activity is inhibited by binding of an intermediate of wall teichoic acid biosynthesis (lipid V composed of poly(glycerol phosphate) to the intracellular PAS domain of phoR [PMID 25315493]; the kinase activity is activated by an intermediate in the WTA biosynthetic pathway (product of tagA or tagB) [PMID 29644746]
   modification: autophosphorylation on a His residue in response to the the availability of an intermediate of wall teichoic acid bioynthesis, autophosphorylation is prevented by binding of this intermediate to the intracellular PAS domain of phoR [PMID 25315493]
   localization: cell membrane (according to UniProt)
- prkC (BSU_15770): regulation of growth and germination in response to muropeptides and Lipid II
   product: protein kinase
   EC: 2.7.11.1
   reaction: phosphorylation of walR on Thr-101 to stimulate its activity [PMID 26102633]; phosphorylates PrkA on Thr-217 [PMID 36041628]; phosphorylation of RodZ in response to lipid II abundance [PMID 36797487]
   effectors: activated by muropeptides [PMID 18984160]; lipid II [PMID 36797487]; gpsB, divIVA, and ezrA are required for stimulation of prkC activity [PMID 25845974]
   modification: phosphorylation on Thr-290 [PMID 17218307], autophosphorylation on multiple threonine residues [PMID 12842463, 20389117]
   localization: inner spore membrane [PMID 18984160]; membrane [PMID 12406230]; division septum [PMID 25845974]
- prkD (BSU_02030): unknown
   product: protein kinase D
   EC: 2.7.11.1
   reaction: ATP + L-seryl-[protein] => ADP + H+ + O-phospho-L-seryl-[protein] (according to UniProt); ATP + L-threonyl-[protein] => ADP + H+ + O-phospho-L-threonyl-[protein] (according to UniProt); phosphorylates degS on Ser-76 (in vitro) [PMID 21304896]
   modification: autophosphorylated on Thr-174 (in vitro) [PMID 20389117]
- psdS (BSU_34710): resistance against toxic peptides
   product: two-component sensor kinase
   reaction: autophosphorylation, phosphorylation of psdR; ATP + protein L-histidine => ADP + protein N-phospho-L-histidine (according to UniProt)
   modification: autophosphorylation on a His residue
   localization: cell membrane (according to UniProt)
- ptkA (BSU_36250): protein phosphorylation
   product: protein tyrosine kinase
   reaction: ATP + L-tyrosyl-[protein] => ADP + H+ + O-phospho-L-tyrosyl-[protein] (according to UniProt); autophosphorylation, phosphorylation of ugd, tuaD, ssbB, ssbB
   cofactors: ATP
   effectors: tkmA - transmembrane modulator, activates PtkA autophosphorylation and substrate phosphorylation [PMID 12970183]; the mutually exclusive interactions of PtsA with the modulator proteins tkmA, salA, and probably minD direct the kinase to different substrates [PMID 27725816]; activity is inhibited by defA during oxidative stress [PMID 388573888]
   modification: autophosphorylation at residues Y225, Y227 and Y228 (primary site) [PMID 20509597], dephosphorylated by ptpZ [PMID 15866923]
- resE (BSU_23110): regulation of aerobic and anaerobic respiration
   product: two-component sensor kinase
   reaction: autophosphorylation, phosphorylation of resD; ATP + protein L-histidine => ADP + protein N-phospho-L-histidine (according to UniProt)
   modification: autophosphorylation on a His residue
   localization: cell membrane (according to UniProt)
- rhgK (BSU_06950): unknown
   product: two-component sensor kinase
   reaction: autophosphorylation, phosphorylation of rhgL; ATP + protein L-histidine => ADP + protein N-phospho-L-histidine (according to UniProt)
   modification: autophosphorylation on a His residue
   localization: cell membrane (according to UniProt)
- rsbT (BSU_04690): control of sigB activity
   product: PP2C activator, protein serine kinase
   reaction: phosphorylation of rsbR, rsbRB, rsbRC, and rsbRD [PMID 21362065]; activation of rsbU phosphatase activity [PMID 40478890]; ATP + L-seryl-[protein] => ADP + H+ + O-phospho-L-seryl-[protein] (according to UniProt); ATP + L-threonyl-[protein] => ADP + H+ + O-phospho-L-threonyl-[protein] (according to UniProt)
   effectors: phosphorylated rsbR activates the kinase activity of rsbT [PMID 23320651]; activity is stimulated by light in a ytvA-dependent manner [PMID 23416074]
- rsbW (BSU_04720): control of SigB activity
   product: anti-sigma factor, protein serine kinase
   reaction: phosphorylation of rsbV; negative regulator (by binding) of sigB; ATP + L-seryl-[protein] => ADP + H+ + O-phospho-L-seryl-[protein] (according to UniProt); ATP + L-threonyl-[protein] => ADP + H+ + O-phospho-L-threonyl-[protein] (according to UniProt)
- spoIIAB (BSU_23460): control of sigF activity; phosphorylation and inactivation of spoIIAA
   product: anti-sigma factor, protein serine kinase
   reaction: phosphorylation of spoIIAA; negative regulator (by binding) of sigF; ATP + L-seryl-[protein] => ADP + H+ + O-phospho-L-seryl-[protein] (according to UniProt); ATP + L-threonyl-[protein] => ADP + H+ + O-phospho-L-threonyl-[protein] (according to UniProt)
- tkmA (BSU_36260): control of protein tyrosine phosphorylation
   product: modulator of ptkA activity
   reaction: transmembrane activation of ptkA protein tyrosine kinase activity
   localization: cell membrane (according to UniProt)
- tsaE (BSU_05910): control of tRNA modification
   product: protein kinase involved in tRNA modification
   reaction: biosynthesis of the threonylcarbamoyladenosine (t6A) residue at position 37 of ANN-decoding tRNAs using L-threonylcarbamoyl-AMP (tsaB-tsaD-tsaE) [PMID 23072323, 21183954]; autophosphorylation on Ser-60, Thr-55, Thr-62, and Thr-64 [PMID 28890133]; phosphorylation of tsaD [PMID 28890133]
   cofactors: Mg2+ [PMID 28890133]
   kinetics: K(M) for ATP: 60 myM, V(max) 10 nmol/min  [PMID 19246765]
   modification: autophosphorylation on Ser-60, Thr-55, Thr-62, and Thr-64 [PMID 28890133]
   localization: cytoplasm with the exception of the nucleoid region  [PMID 19246765]
- walK (BSU_40400): control of cell wall metabolism
   product: two-component sensor kinase
   EC: 2.7.13.3
   reaction: autophosphorylation, phosphorylation of walR; ATP + protein L-histidine => ADP + protein N-phospho-L-histidine (according to UniProt)
   effectors: activity is modulated in response to changes in D,L-endopeptidase activity (via the extracellular PAS domain) [PMID 31808740]
   modification: autophosphorylation on a His residue
   localization: cell membrane [PMID 21219466]; part of the division septum in growing cells, interacts with the divisome [PMID 18573169]
   essential: yes
- yabT (BSU_00660): control of DNA integrity during spore development
   product: Ser/Thr kinase
   reaction: phosphorylation of recA on Ser-2 [PMID 23634894]; phosphorylation of EF-Tu on Thr-63 during sporulation [PMID 26056311]; phosphorylation of yabA on Thr-71 [PMID 29619013]; ATP + L-seryl-[protein] => ADP + H+ + O-phospho-L-seryl-[protein] (according to UniProt); ATP + L-threonyl-[protein] => ADP + H+ + O-phospho-L-threonyl-[protein] (according to UniProt)
   effectors: autophosphorylation is stimulated by non-specific binding to DNA [PMID 23634894]
   localization: colocalizes strongly with the septal membrane separating the mother cells from the forespore [PMID 23634894]
- ybdK (BSU_02010): unknown
   product: two-component sensor kinase
   reaction: autophosphorylation, phosphorylation of ybdJ; ATP + protein L-histidine => ADP + protein N-phospho-L-histidine (according to UniProt)
   modification: autophosphorylation on a His residue
   localization: cell membrane (according to UniProt)
- ycbM (BSU_02560): unknown
   product: two-component sensor kinase
   reaction: autophosphorylation, phosphorylation of ycbL (putative); ATP + protein L-histidine => ADP + protein N-phospho-L-histidine
   modification: autophosphorylation on a His residue
   localization: cell membrane (according to UniProt)
- yclK (BSU_03760): unknown
   product: two-component sensor kinase
   reaction: autophosphorylation, phosphorylation of yclJ; ATP + protein L-histidine => ADP + protein N-phospho-L-histidine (according to UniProt)
   modification: autophosphorylation on a His residue
   localization: cell membrane (according to UniProt)
- ydfH (BSU_05410): control of ydfJ expression
   product: two-component sensor kinase (NarL family)
   reaction: autophosphorylation, phosphorylation of ydfI; ATP + protein L-histidine => ADP + protein N-phospho-L-histidine (according to UniProt)
   modification: autophosphorylation on a His residue
   localization: cell membrane (according to UniProt)
- yhcY (BSU_09320): unknown
   product: two-component sensor kinase
   reaction: autophosphorylation, phosphorylation of yhcZ in a Asp residue; ATP + protein L-histidine => ADP + protein N-phospho-L-histidine (according to UniProt)
   modification: autophosphorylation on a His residue
   localization: cytoplasm (Homogeneous) [PMID 16479537]
- ykoH (BSU_13260): unknown
   product: two-component sensor kinase
   reaction: autophosphorylation, phosphorylation of ykoG; ATP + protein L-histidine => ADP + protein N-phospho-L-histidine (according to UniProt)
   modification: autophosphorylation on a His residue
   localization: cell membrane (according to UniProt)
- yrkQ (BSU_26420): unknown
   product: two-component sensor kinase
   reaction: autophosphorylation, phosphorylation of yrkP; ATP + protein L-histidine => ADP + protein N-phospho-L-histidine (according to UniProt)
   modification: autophosphorylation on a His residue
   localization: cell membrane (according to UniProt)
- yvfT (BSU_34070): unknown
   product: two-component sensor kinase
   reaction: autophosphorylation, phosphorylation of yvfU [PMID 33324680]; ATP + protein L-histidine => ADP + protein N-phospho-L-histidine (according to UniProt)
   modification: autophosphorylation on a His residue [PMID 33324680]
   localization: cell membrane (according to UniProt)
- yvrG (BSU_33210): regulation cell surface maintenance
   product: two-component sensor histidine kinase
   reaction: autophosphorylation, phosphorylation of the yvrHb response regulator [PMID 16306698]; ATP + protein L-histidine => ADP + protein N-phospho-L-histidine (according to UniProt)
   modification: autophosphorylation on a His residue
   localization: cell membrane (according to UniProt)
- ywpD (BSU_36350): unknown
   product: two-component orphan sensor kinase
- yxdK (BSU_39650): resistance against toxic peptides
   product: two-component sensor kinase
   reaction: autophosphorylation, phosphorylation of yxdJ; ATP + protein L-histidine => ADP + protein N-phospho-L-histidine (according to UniProt)
   modification: autophosphorylation on a His residue
   localization: cell membrane (according to UniProt)
- yxjM (BSU_38900): unknown
   product: two-component sensor kinase (NarL family)
   reaction: autophosphorylation, phosphorylation of yxjL; ATP + protein L-histidine => ADP + protein N-phospho-L-histidine (according to UniProt)
   modification: autophosphorylation on a His residue
   localization: cell membrane (according to UniProt)

Parent categories: Information processing > Protein synthesis, modification and degradation > Protein modification
